Enzyme: Deleted entry
EC 4.1.99.15
Class: Lyases > Carbon-carbon lyases > Other carbon-carbon lyases

[Comment]
- Deleted entry: S-specific spore photoproduct lyase. This enzyme was classified on the basis of an incorrect reaction. The activity is covered by EC 4.1.99.14, spore photoproduct lyase

[History]
- EC 4.1.99.15 created 2009, deleted 2010
